Ioflupane I-123 Predicted Metabolism Pathway (PW176262)

Organism: Homo sapiens
Category: Metabolic

Description
Metabolites of Ioflupane I-123 are predicted with biotransformer.

Proteins
Cytochrome P450 3A4 (CYP3A4, P08684)

Compounds and other labels in the diagram
Liver

References
PMID 35536252